CCR6: pathway-derived functional interactions
Reactome functional interaction network. Organism: Homo sapiens.

CCR6 acts on [activation] GRK6.
CCR6 is functionally linked, without direction, to [same complex, shared input] CCL18, CCL20, CCL21, CCL26, CCL27, CX3CL1, DEFB1, DEFB103A, DEFB4A, GNAI1, GNAI2, GNAI3, GNAT3, GNB1, GNG2.
CCR6 is functionally linked, without direction, to [same complex] GNA15, GNB3, GNG10, GNG12, GNG3, GNG4, GNG5, GNG7, GNG8.
CCR6 is inhibited by (-) [inhibition] GPSM1, GPSM3.